Pathway figure: Central Dogma Cycle
Paper: Central Dogma Cycle and Network: A Model for Cell Memory. Martin R. Schiller, et al. ArXiv. 2025 Jun 19;NA(NA). PMC12447708, F1

Caption: A.Central Dogma pathway for genetic information flow in cells. DNA is replicated or transcribed into RNA, which is next translated into proteins. B. The proposed CDC for information flow in cells; 3 new steps are added to the Central Dogma completing the cycle. An epigenetic step is included between DNA and RNA transcription. After translation, protein fold producing molecular function(s). Proteins form complexes with other proteins, other macromolecules, and small molecules to create cell processes. Each emergent cell processes (purple arrows) forms a separate cycle that produce emergent cell processes (purple arrows). The figure was created with PowerPoint
